juglone
Rattus norvegicus, Comparative Toxicogenomics Database, MeSH C005134

Juglone results in decreased activity of protein:
- Dhodh (PMID 10658902)
